A KEGG ortholog group

Pathways:
  Viral life cycle - HIV-1 (map03250)
  Virion - Hepatitis viruses (map03272)
  Endocytosis (map04144)
  Necroptosis (map04217)

Diseases:
  Cataract (H01202)

Functional classification:
  KEGG Orthology (KO) > Brite Hierarchies > Protein families: genetic information processing > Membrane trafficking
  KEGG Orthology (KO) > Brite Hierarchies > Protein families: signaling and cellular processes > Exosome
  Membrane trafficking > Endosome - Lysosome transport > Endosomal sorting complexes required for transport (ESCRT) > ESCRT-III complex
  Exosome > Exosomal proteins > Exosomal proteins of haemopoietic cells  (B-cell, T-cell, DC-cell, reticulocyte, and mast cell)
  Exosome > Exosomal proteins > Exosomal proteins of other body fluids (saliva and urine)
  Exosome > Exosomal proteins > Exosomal proteins of colorectal cancer cells

Name of this ortholog: charged multivesicular body protein 4A/B
KEGG ortholog K12194
Symbol: CHMP4A_B, SNF7, VPS32A_B

Genes in model organisms:
  Homo sapiens (human): CHMP4B, CHMP4A, CHMP4C
  Mus musculus (house mouse): Chmp4b
  Drosophila melanogaster (fruit fly): shrb
  Caenorhabditis elegans (nematode): vps-32.1, R12C12.5
  Saccharomyces cerevisiae (budding yeast): SNF7
  Arabidopsis thaliana (thale cress): SNF7.2, SNF7.1
  Rattus norvegicus (rat): Chmp4b, Chmp4bl1
  Danio rerio (zebrafish): chmp4ba
  Schizosaccharomyces pombe (fission yeast): vps32
  Oryza sativa japonica (Japanese rice): 4341494, 4343270, 4346566, 4349637, 4351360

References:
  Strack B et al. AIP1/ALIX is a binding partner for HIV-1 p6 and EIAV p9 functioning in virus budding. Cell 114:689-99 (2003) doi:10.1016/S0092-8674(03)00653-6
